Ze brafish as a model system to delineate the role of heme and iron metabolism during erythropoiesis
Ze brafish as a model system to delineate the role of heme and iron metabolism during erythropoiesis. Jianbing Zhang, et al. Mol Genet Metab. ;128(3):204-212. PMC6591114, F1

Iron acquisition in erythroid cells is dependent on endocytosis of Tf-bound Fe (Tf-Fe(III)) via the transferrin receptor (TFR1). Iron (Fe(III)) is imported into the cytoplasm by DMT1 after reduction by STEAP3. Iron can be stored in the ferritin (FTL) (FTL-Iron) mediated by PCBP1 and can be released from FTL promoted by NCOA4. MFRN1 is responsible for bringing iron to the mitochondria for heme synthesis. The red arrow represents overall heme synthetic pathway. Heme biosynthesis initiates in the mitochondrial matrix and is catalyzed by δ-aminolevulinic acid synthase (ALAS2) to synthesize δ-aminolevulinic acid (ALA) from glycine and succinyl-coenzyme A. ALA is subsequently transported out of the mitochondria to the cytosol for the following four enzymatic reaction steps: ALA to porphobilinogen (PBG) catalyzed by ALA dehydratase (ALAD); PBG to an unstable polymer hydroxymethylbilane by porphobilinogen deaminase (PBGD); hydroxymethylbilane to uroporphyrinogen III (UROgen III) by uroporphyrinogen synthase (UROS); and UROgen III to coproporphyrinogen III (CPgen III) by uroporphyrinogen decarboxylase (UROD). CPgen III is then transported into the mitochondria where coproporphyrinogen oxidase (CPOX), a mitochondrial intermembrane space enzyme, catalyzes the formation of protoporphyrinogen IX (PPgen IX). The inner mitochondrial membrane enzyme protoporphyrinogen oxidase (PPOX) catalyzes the formation of protoporphyrin IX (PPIX) from PPgen IX in the mitochondrial matrix. On the last step, ferrochelatase (FECH) catalyzes the insertion of ferrous iron (Fe2+) into PPIX to form heme. Iron is also used for Fe-S cluster synthesis with involvement of GLRX5. IRP1 binding can inhibit translation of ALAS2 to prevent the accumulation of toxic heme intermediates. Cellular iron efflux is mediated by FPN and requires iron oxidation on the extracellular side.

Possible Homo sapiens genes, matched automatically to the figure's text: CPOX, PPOX, STEAP3, UROD, UROS, NCOA4, FECH, GLRX5, FES, ALAS2, PCBP1
